UDP-N-acetyl-D-mannosamine + N-Acetyl-alpha-D-glucosaminyl-diphospho-ditrans,octacis-undecaprenol <=> N-Acetyl-beta-D-mannosaminyl-(1->4)-N-acetyl-alpha-D-glucosaminyl-diphospho-ditrans,octacis-undecaprenol + UDP
KEGG reaction R06129

Equation:
UDP-N-acetyl-D-mannosamine + N-Acetyl-alpha-D-glucosaminyl-diphospho-ditrans,octacis-undecaprenol <=> N-Acetyl-beta-D-mannosaminyl-(1->4)-N-acetyl-alpha-D-glucosaminyl-diphospho-ditrans,octacis-undecaprenol + UDP

Pathways:
- Teichoic acid biosynthesis (map00552)

Enzymes:
- N-acetylglucosaminyldiphosphoundecaprenol N-acetyl-beta-D-mannosaminyltransferase (EC 2.4.1.187)

Orthologs:
- N-acetylglucosaminyldiphosphoundecaprenol N-acetyl-beta-D-mannosaminyltransferase (tagA, tarA, K05946)

Comment:
- Same as: R05566
